Pathway figure: Research Status of the Orphan G Protein Coupled Receptor 158 and Future Perspectives
Paper: Research Status of the Orphan G Protein Coupled Receptor 158 and Future Perspectives. Xianan Fu, et al. Cells. 2022 Apr;11(8):1334. PMC9027133, F5
Candidate Homo sapiens genes, from OCR of the figure and alias matching: GPR158, GPC4, CAV2, BDNF, RGS7, AR

Caption: Roles of GPR158 in synaptic organization, ion permeability and signaling pathway mediation. (a) Presynaptic GPR158 can interact with presynaptic GPC4 to form a GPR158–GPC4 complex and organize the formation of synapse. (b) GPR158 can recruit RGS7 to form a GPR158–RGS7 complex, regulate cAMP concentration and further modulate the K+ and Ca2+ ion channel. (c) OCN are proposed to activate GPR158 and increase the RbAP48 level, thus affect BDNF and GPR158 level, while some hormones, including glucorticoid and androgen, can affect the transcription of GPR158. OCN, osteocalcin; GPC4, glypican 4; RGS7, regulator of G protein signaling 7; cAMP, cyclic adenosine monophosphate. Arrows indicate increased expression and blunt head means suppression.
